MNXR116542: reaction in the MetaNetX namespace

Reaction: echinatin (MNXM17450) = 2'-O-methyllicodione (MNXM735130)
Not balanced or not checked.
Compounds:
- echinatin (MNXM17450; metacycM:CPD-11760), C16H14O4, charge 0, SMILES COC1=C(/C=C/C(=O)C2=CC=C(O)C=C2)C=CC(O)=C1
- 2'-O-methyllicodione (MNXM735130; metacycM:CPD-4302), C16H13O5, charge -1, SMILES COC1=CC(O)=CC=C1C(=O)/C=C(\[O-])C1=CC=C(O)C=C1

The same reaction in each source database:
- MetaCyc RXN-10848: 2'-O-methyllicodione => echinatin
